Receptor: Ngfr
Organism: Mus musculus
Protein name: Tumor necrosis factor receptor superfamily member 16

Ligands in cell-cell communication lists:
Ngf (Beta-nerve growth factor): listed by Baccin 2020, Cain 2020, CellChatDB v2, CellTalkDB, ConnectomeDB2025, Ding 2016, LIANA mouse consensus, NicheNet v1, OmniPath ligrecextra, Skelly 2018, Yuzwa 2016; NGF signalling; secreted signaling; KEGG: mmu04060; inferred from the human pair; stimulation; GrowthFactor; secreted ligand; curators' verdict: not expressed; PMID 22155786, 14985763, 2157470, 14699954, 15131306, 16893414, 3037029, 11114882, 1714587, 11729324, 22227462, 2172988, 1372492, 15258592, 10764727, 24224055, 9775403
Ntf3 (Neurotrophin-3): listed by Baccin 2020, Cain 2020, CellChatDB v2, CellTalkDB, ConnectomeDB2025, Ding 2016, LIANA mouse consensus, NicheNet v1, OmniPath ligrecextra, Skelly 2018, Yuzwa 2016; NT signalling; secreted signaling; stimulation; GrowthFactor; secreted ligand; curators' verdict: not expressed; PMID 22465479, 27434667, 20036257, 9775403
Bdnf (Neurotrophic factor BDNF precursor form): listed by Baccin 2020, Cain 2020, CellChatDB v2, CellTalkDB, ConnectomeDB2025, Ding 2016, LIANA mouse consensus, NicheNet v1, OmniPath ligrecextra, Skelly 2018; NT signalling; secreted signaling; stimulation; GrowthFactor; secreted ligand; curators' verdict: not expressed; PMID 27223597, 15930396, 2157470, 25354496, 19908279, 9775403
Ntf5: listed by Baccin 2020, Cain 2020, CellChatDB v2, CellTalkDB, ConnectomeDB2025, Ding 2016, LIANA mouse consensus, NicheNet v1, Skelly 2018, Yuzwa 2016; NT signalling; secreted signaling; inferred from the human pair; GrowthFactor; secreted ligand; curators' verdict: not expressed; PMID 7852992, 7541633
Il2 (Interleukin-2): listed by Baccin 2020, Cain 2020, CellTalkDB, LIANA mouse consensus, NicheNet v1, OmniPath ligrecextra, Skelly 2018, Yuzwa 2016; predicted; Interleukin; secreted ligand; curators' verdict: not expressed; PMID 2487683, 3108674, 1316918
App (Amyloid-beta precursor protein): listed by Cain 2020, CellTalkDB, Ding 2016, LIANA mouse consensus, NicheNet v1, OmniPath ligrecextra, Skelly 2018; predicted; PMID 25917367, 19334058, 11756426, 19710315, 19225519, 24224055
Nts (Neurotensin/neuromedin N): listed by Cain 2020, CellTalkDB, LIANA mouse consensus, NicheNet v1, OmniPath ligrecextra, Skelly 2018; predicted; PMID 24121693, 15654845, 32196115
Rtn4 (Reticulon-4): listed by Cain 2020, CellTalkDB, LIANA mouse consensus, NicheNet v1, OmniPath ligrecextra, Skelly 2018; predicted; PMID 12422217, 32196115
Omg (Oligodendrocyte-myelin glycoprotein): listed by Cain 2020, CellTalkDB, LIANA mouse consensus, NicheNet v1, Skelly 2018; predicted; PMID 12422217
Klk1b4 (Kallikrein 1-related peptidase-like b4): listed by CellChatDB v2, OmniPath ligrecextra; NGF signalling; secreted signaling; KEGG: mmu04060
Ttr (Transthyretin): listed by LIANA mouse consensus, NicheNet v1; predicted
Adam17 (Disintegrin and metalloproteinase domain-containing protein 17): listed by NicheNet v1; predicted
Cd80 (T-lymphocyte activation antigen CD80): listed by NicheNet v1; predicted
G3XA53: listed by OmniPath ligrecextra; PMID 32196115
Klk1 (Kallikrein-1): listed by OmniPath ligrecextra
Klk1b1 (Kallikrein 1-related peptidase b1): listed by OmniPath ligrecextra
Klk1b11 (Kallikrein 1-related peptidase b11): listed by OmniPath ligrecextra
Klk1b16 (Kallikrein 1-related peptidase b16): listed by OmniPath ligrecextra
Klk1b21 (Kallikrein 1-related peptidase b21): listed by OmniPath ligrecextra
Klk1b22 (Kallikrein 1-related peptidase b22): listed by OmniPath ligrecextra
Klk1b24 (Kallikrein 1-related peptidase b24): listed by OmniPath ligrecextra
Klk1b26 (Kallikrein 1-related peptidase b26): listed by OmniPath ligrecextra
Klk1b27 (Kallikrein 1-related peptidase b27): listed by OmniPath ligrecextra
Klk1b3 (Kallikrein 1-related peptidase b3): listed by OmniPath ligrecextra
Klk1b5 (Kallikrein 1-related peptidase b5): listed by OmniPath ligrecextra
Klk1b8 (Kallikrein 1-related peptidase b8): listed by OmniPath ligrecextra
Klk1b9 (Kallikrein 1-related peptidase b9): listed by OmniPath ligrecextra
Mag (Myelin-associated glycoprotein): listed by NicheNet v1; predicted
Ntf4 (Neurotrophin-4): listed by OmniPath ligrecextra; stimulation; PMID 7541633, 9775403
Psen1 (Presenilin-1): listed by NicheNet v1; predicted
Ret (Proto-oncogene tyrosine-protein kinase receptor Ret): listed by NicheNet v1; predicted